One subsystem of iCHOv1, a genome-scale metabolic model of Cricetulus griseus: 12 reactions and 28 genes.

1. Glycine N-phenylacetyltransferase, EC 2.3.1.192, 2.3.1.13
   Glycine + Phenylacetyl-CoA -> CoA + H+ + Phenylacetylglycine  (mitochondria)
   Genes: LOC100767729

2. L-Phenylalanine oxidase, EC 1.4.3.2
   H2O + O2 + L-Phenylalanine -> Hydrogen peroxide + Ammonium + Phenylpyruvate  (cytosol)
   Genes: LOC100753207 or Il4i1

3. Phenylalanine transaminase, EC 2.6.1.57, 2.6.1.5, 2.6.1.9, 2.6.1.1
   2-Oxoglutarate + L-Phenylalanine <-> L-Glutamate + Phenylpyruvate  (cytosol)
   Genes: Got1 or Got1l1

4. Phenylpyruvate:oxygen oxidoreductase (hydroxylating,decarboxylating), EC 1.13.11.27
   O2 + Phenylpyruvate -> 2-Hydroxyphenylacetate + CO2  (cytosol)
   Genes: Hpd or Hpdl

5. L-Phenylalanine:2-oxoglutarate aminotransferase, mitochondria, EC 2.6.1.57, 2.6.1.5, 2.6.1.9, 2.6.1.1
   2-Oxoglutarate + L-Phenylalanine <-> L-Glutamate + Phenylpyruvate  (mitochondria)
   Genes: Tat or Got2

6. L-Phenylalanine,tetrahydrobiopterin:oxygen oxidoreductase (4-hydroxylating)
   O2 + L-Phenylalanine + Tetrahydrobiopterin -> Tetrahydrobiopterin-4a-carbinolamine + L-Tyrosine  (cytosol)
   Genes: Pah

7. L-Phenylalanine carboxy-lyase, EC 4.1.1.53, 4.1.1.28
   H+ + L-Phenylalanine -> CO2 + Phenethylamine  (cytosol)
   Genes: Ddc

8. Phenethylamine oxidase, EC 1.4.3.4, 1.4.3.22, 1.4.3.21, 1.4.3.6
   H2O + O2 + Phenethylamine -> Hydrogen peroxide + Ammonium + Phenylacetaldehyde  (cytosol)
   Genes: LOC100771382 or Aoc2 or Aoc3 or LOC100763954

9. Aldehyde dehydrogenase (phenylacetaldehyde, NAD), EC 1.2.1.5, 1.2.1.39
   H2O + NAD+ + Phenylacetaldehyde <-> 2 H+ + NADH + Phenylacetic acid  (cytosol)
   Genes: Aldh1a3 or LOC100755596 or LOC100761706 or LOC100768654 or LOC100757658 or LOC100757371 or LOC100768367 or Aldh7a1 or Aldh9a1 or Aldh3b2 or Aldh1a2 or LOC100756470 or Aldh8a1

10. Phenylacetate-CoA ligase, EC 6.2.1.30
   ATP + CoA + Phenylacetic acid -> AMP + Phenylacetyl-CoA + Diphosphate  (cytosol)

11. Phenylacetyl-CoA:L-glutamine alpha-N-phenylacetyltransferase, EC 2.3.1.14
   L-Glutamine + Phenylacetyl-CoA -> CoA + Alpha-N-Phenylacetyl-L-glutamine  (cytosol)

12. Aldehyde dehydrogenase (phenylacetaldehyde, NADP), EC 1.2.1.19, 1.2.1.5
   H2O + NADP+ + Phenylacetaldehyde -> 2 H+ + NADPH + Phenylacetic acid  (cytosol)
   Genes: Aldh1a3 or LOC100755596 or LOC100757658 or LOC100757371 or Aldh3b2 or LOC100756470

Subsystem: PHENYLALANINE METABOLISM